Organism: Homo sapiens
Source: CORUM
Cell line: human neutrophil-differentiating HL-60 cells; human peripheral blood neutrophils
Purification: coimmunoprecipitation; electron microscopy; far western blotting
Reference: PMID 16920918

Subunits (3):
- STX4 (syntaxin 4): Syntaxin-4
- VAMP7 (vesicle associated membrane protein 7): Vesicle-associated membrane protein 7
- VAMP1 (vesicle associated membrane protein 1): Vesicle-associated membrane protein 1

Complex: SNARE complex (STX4, VAMP1, VAMP7)
SNARE (N-ethylmaleimide-sensitive factor attachment protein receptor) complexes are responsible for membrane fusion in the secretory pathway.
Functions: exocytosis; vesicle fusion; SNARE complex; azurophil granule; membrane fusion
